One subsystem of OptFlux repository model iAbaylyiV4, a genome-scale metabolic model of Acinetobacter baylyi ADP1: 1 reaction and 1 gene.
The model file names no subsystems; reactions are grouped by the subsystem or pathway that their identifiers have in BiGG, VMH, KEGG or MetaCyc, so a group may be only a fragment of its pathway.

reaction | equation | compartment | EC | gene rule | PMID
adenosylhomocysteine nucleosidase | s-adenosyl-homocysteine + h2o <-> adenine + s-d-ribosyl-l-homocysteine | cytosol | - | ACIAD_RS03540 | -

Subsystem: S-adenosyl-L-methionine cycle I